NLRC4
Organism: Homo sapiens
Protein name: NLR family CARD domain-containing protein 4

Ligands in cell-cell communication lists:
1. ADP: listed by MetaLinksDB; metabolite binding; score 795
2. Sulfate: listed by MetaLinksDB; metabolite binding; score 814